# Plxnb1
Organism: Mus musculus
Protein name: Plexin-B1

Ligands in cell-cell communication lists:
1. Sema4d (Semaphorin-4D): listed by Baccin 2020, Cain 2020, CellChatDB v2, CellTalkDB, ConnectomeDB2025, LIANA mouse consensus, NicheNet v1, OmniPath ligrecextra, Skelly 2018; SEMA4 signalling; cell-cell contact; inferred from the human pair; stimulation; membrane ligand; curators' verdict: not expressed; PMID 27533782, 22189792, 20858260, 10520995, 11937491, 12198496, 17244710, 20877282, 24043639, 11245885
2. Sema4a (Semaphorin-4A): listed by CellChatDB v2, CellTalkDB, ConnectomeDB2025, LIANA mouse consensus, OmniPath ligrecextra; SEMA4 signalling; cell-cell contact; PMID 27533782, 21203905, 20043131, 29981480, 31236543, 17318185, 24043639, 26633812
3. Sema3c (Semaphorin-3C): listed by CellTalkDB, ConnectomeDB2025; inferred from the human pair; PMID 29348142
4. Hgf (Hepatocyte growth factor): listed by CellTalkDB; PMID 20164843